Pathway figure: Systemic effects of gut microbiota-derived short-chain fatty acids (SCFAs) on host metabolism and neuroendocrine function
Paper: Gut microbiota-epigenetic interactions in systemic aging: mechanistic drivers for endocrine and reproductive network remodeling and therapeutic modulation. Christopher Birigwa, et al. Front Aging. 2026 Jun 01;7(NA). PMC13265574, F6

Caption: Systemic effects of gut microbiota-derived short-chain fatty acids (SCFAs) on host metabolism and neuroendocrine function. SCFAs, produced by fermentation of dietary fiber, act on multiple organs: Liver–Activate AMPK–PGC-1α signaling → enhance fatty acid oxidation, reduce lipogenesis, improve gluconeogenesis and ATP production, mitigate hepatic steatosis. Pancreas–Stimulate GLP-1/PYY secretion → activate MAPK/PI3K/Akt → improve insulin secretion, glucose uptake, and glycemic control. Adipose tissue–Activate adenylate cyclase, increase leptin, reduce lipolysis and free fatty acids → improve insulin sensitivity and reduce fat accumulation. Brain–Increase BDNF, reduce hypothalamic inflammation and microglial activation → improve synaptic plasticity and neuroendocrine stability (e.g., GnRH pulsatility). Epigenetic regulation–Modulate SAM availability → alter DNA methylation (via DNMT), histone acetylation (H3K27ac, H3K9ac via HDAC inhibition), chromatin compaction, and NF-κB activation. These integrated pathways preserve metabolic homeostasis, reduce inflammation, and support neuroendocrine function during aging
